# LTA4H, leukotriene A4 hydrolase (Homo sapiens)

Lipid-related gene in the LIPID MAPS Proteome Database (LMP001056). Gene ID 4048. UniProt P09960.

Synonyms: -
Map Location: 12q22
EC Number: 3.3.2.6
Catalytic Activity: (7E,9E,11Z,14Z)-(5S,6S)-5,6-epoxyicosa- 7,9,11,14-tetraenoate + H(2)O = (6Z,8E,10E,14Z)-(5S,12R)-5,12- dihydroxyicosa-6,8,10,14-tetraenoate. {ECO
Cofactor: Name=Zn(2+); Xref=ChEBI
Enzyme Regulation: Inhibited by bestatin. Subject to suicide inhibition by leukotriene A4, due to the formation of a covalent adduct at Tyr-379.
Function: Epoxide hydrolase that catalyzes the final step in the biosynthesis of the proinflammatory mediator leukotriene B4. Has also aminopeptidase activity. {ECO
Pathway: Lipid metabolism; leukotriene B4 biosynthesis.
Ptm: Phosphorylation at Ser-416 inhibits enzymatic activity.
Similarity: Belongs to the peptidase M1 family.
Subcellular Location: Cytoplasm.
Subunit: Monomer. {ECO
Tissue Specificity: Isoform 1 and isoform 2 are expressed in monocytes, lymphocytes, neutrophils, reticulocytes, platelets and fibroblasts.
KEGG pathways: Arachidonic acid metabolism
BioCyc pathways: leukotriene biosynthesis
Reactome pathways: Synthesis of Leukotrienes (LT) and Eoxins (EX)
GO function: aminopeptidase activity (IDA); epoxide hydrolase activity (IDA); leukotriene-A4 hydrolase activity (IDA); metallopeptidase activity (IEA); peptidase activity (TAS); poly(A) RNA binding (IDA); zinc ion binding (IDA)
GO process: arachidonic acid metabolic process (TAS); inflammatory response (NAS); leukotriene biosynthetic process (IDA); leukotriene metabolic process (TAS); peptide catabolic process (IDA); small molecule metabolic process (TAS)
GO component: cytoplasm (IDA); cytosol (TAS); extracellular vesicular exosome (IDA); nucleus (IDA)
Domains: Armadillo-type fold; Leukotriene A4 hydrolase; Peptidase M1, alanine aminopeptidase/leukotriene A4 hydrolase; Peptidase M1, leukotriene A4 hydrolase, aminopeptidase C-terminal; Peptidase M1, membrane alanine aminopeptidase, N-terminal